Fatty acid biosynthesis in Streptococcus sanguinis (strain SK36)

Class: Lipid metabolism

Member: Beta-ketoacyl-[acyl-carrier-protein] synthase III, gene fabH (SSA_1940), UniProt A3CQ60, EC 2.3.1.180
  malonyl-[ACP] + acetyl-CoA + H(+) = 3-oxobutanoyl-[ACP] + CO2 + CoA [RHEA:12080]
  Location: Cytoplasm
  Function: Catalyzes the condensation reaction of fatty acid synthesis by the addition to an acyl acceptor of two carbons from malonyl-ACP. Catalyzes the first condensation reaction which initiates fatty acid synthesis and may therefore play a role in governing the total rate of fatty acid production. Possesses both acetoacetyl-ACP synthase and acetyl transacylase activities. Its substrate specificity determines the biosynthesis of branched-chain and/or straight-chain of fatty acids.
  Evidence for the pathway: by sequence model
